Compound: Mycobacterial trehalose dimycolate
KEGG compound C21790
Also called: Mycobacterial TDM; Trehalose dimycolate; Trehalose-6,6'-dimycolate; TDM; Cord factor

Properties:
Formula: C176H338O15
Exact mass: 2692.5686
Mol weight: 2694.55

Pathways:
C-type lectin receptor signaling pathway (map04625)
Tuberculosis (map05152)

Classification:
Lipids > SL  Saccharolipids > SL03 Acyltrehaloses

Comment:
Generic compound in reaction hierarchy
The structure of alpha-mycolate TDM from M. tuberculosis is shown here.

Cross-references:
PubChem: 355052570
